Hypothetical model for SUMO regulation in NFKB pathway
Emerging Roles of SUMO Modification in Arthritis. Dongyao Yan, et al. Gene. ;466(1-2):1-15. PMC2934865, F2

Hypothetical model for SUMO regulation in NFκB pathway. Sumoylation of IκBα mediated by Ubc9 and RSUME competes off the ubiquitination pathway, which stabilizes IκBα and inhibits NFκB signaling. IL-1R is also sumoylated upon stimulation, which conduces to signal transduction. The question marks indicate processes which have not been fully substantiated experimentally.

Text mining of the figure suggests these Homo sapiens genes: TRAF6, FADD, MYD88, TRADD
